Organism: Bartonella bacilliformis (strain ATCC 35685 / KC583 / Herrer 020/F12,63)

Sub-pathway: nicotinate D-ribonucleotide from nicotinate
Step 1 of 1: Nicotinate phosphoribosyltransferase, gene pncB (BARBAKC583_1307), UniProt A1UUA2, EC 6.3.4.21
  5-phospho-alpha-D-ribose 1-diphosphate + nicotinate + ATP + H2O = nicotinate beta-D-ribonucleotide + ADP + phosphate + diphosphate [RHEA:36163]
  Function: Catalyzes the synthesis of beta-nicotinate D-ribonucleotide from nicotinate and 5-phospho-D-ribose 1-phosphate at the expense of ATP.
  Evidence for the pathway: by sequence model

Pathway: NAD(+) biosynthesis (cofactor biosynthesis) in Bartonella bacilliformis (strain ATCC 35685 / KC583 / Herrer 020/F12,63).
